enabled by IPF1 Scer
GO-CAM causal activity model. Organism: Saccharomyces cerevisiae S288C.
Gene products: CPX-301, GID12

Steps, upstream to downstream:
1. activity of GID12 [direct assay: PMID 35650207]
   is causally upstream of or within step 2 (regulation of protein-containing complex assembly) [direct assay: PMID 35650207]
2. regulation of protein-containing complex assembly
   input: CPX-301 [PMID 35650207]